The Adiponectin (Adiponectin) Family (TC 8.A.94)
================================================

Transporter Classification Database family. Class 8: Accessory Factors Involved in Transport; subclass 8.A: Auxiliary transport proteins. 6 transport systems.

8.A.94.1.1  Adiponectin of 244 aas and possibly one N-terminal TMS. Description and significance of the human protein can be found in the family description. Regulates expression of aquaporins, particularly Aqp3, which transports water and glycerol (TC# 1.A.8.9.1 for the rat ortholog) (Tardelli et al. 2017).
Example: Adiponectin of Homo sapiens
Protein: ADIPOQ (Q15848) - Adiponectin - Homo sapiens (Human) - 1 TMS - Secreted
Structures: 4DOU, 6U66, 6U6N

8.A.94.1.2  Secreted complement C1q and tumor necrosis factor-related protein 9 of 333 aas and possibly 1 or 2 TMSs. It is a probable adipokine that activates AMPK, AKT, and p44/42 MAPK signaling pathways (Xin et al. 2014). It may have a protective role in cirrhosis progression (Hicks et al. 2017).
Example: C1q or CTRP9 of Homo sapiens
Protein: C1QTNF9 (P0C862) - Complement C1q and tumor necrosis factor-related protein 9A - Homo sapiens (Human) - 2 TMS - Secreted

8.A.94.1.3  Complement C1q tumor necrosis factor-related protein 9, CTRP9, of 302 aas and 1 N-terminal TMS. AjCTRP9 is a novel adipokine with pleiotropic functions in immunity and metabolism (Shao et al. 2017).
Example: CTRP9 of Apostichopus japonicus
Protein: AOR82889.1 - complement C1q tumor necrosis factor-related protein 9 - Apostichopus japonicus - 1 TMS

8.A.94.1.4  Complement C1q tumor necrosis factor-related protein 3 isoform X5 of 357 aas and 1 N-terminal TMS.
Example: C1q protein 3 isoform X5 of Papio anubis
Protein: XP_003899609.2 - complement C1q tumor necrosis factor-related protein 3 isoform X5 - Papio anubis - 2 TMS

8.A.94.1.5  Complement C1q tumor necrosis factor-related protein 1-like of 245 aas and 1 N-terminal TMS.
Example: C1QTNF6A of Nothobranchius furzeri (Turquois hillifish)
Protein: SBP60566.1 - C1q and tumor necrosis factor related protein 6a - Nothobranchius furzeri - 1 TMS

8.A.94.1.6  C1QL2 of 287 aas and 1 N-terminal TMS as well as several C-terminal moderate peaks of hydrophobicity that might be TMSs. It may regulate the number of excitatory synapses that are formed on hippocampus neurons but has no effect on inhibitory synapses. May also be a subunit of AMPA receptors (Matthews et al. 2021).
Example: C1QL2 of Homo sapiens
Protein: C1QL2 (Q7Z5L3) - Complement C1q-like protein 2 - Homo sapiens (Human) - 1 TMS - Secreted